A KEGG ortholog group

Reactions catalysed:
* Triacylglycerol + H2O <=> 1,2-Diacyl-sn-glycerol + Fatty acid (R02250)
* 1,2-Diacyl-sn-glycerol + H2O <=> 1-Acylglycerol + Fatty acid (R02687)

Pathways:
* Glycerolipid metabolism (map00561)
* Metabolic pathways (map01100)
* Biosynthesis of secondary metabolites (map01110)
* Pancreatic secretion (map04972)
* Fat digestion and absorption (map04975)
* Vitamin digestion and absorption (map04977)

Modules:
* Acylglycerol degradation (M00098)

Diseases:
* Pancreatic lipase deficiency (H02330)

Functional classification:
* Enzymes > 3. Hydrolases > 3.1  Acting on ester bonds > 3.1.1  Carboxylic-ester hydrolases > 3.1.1.3  triacylglycerol lipase

The ortholog described above: pancreatic triacylglycerol lipase
KEGG ortholog K14073
Symbol: PNLIP, PL
EC: 3.1.1.3

Genes in model organisms:
* Homo sapiens (human): PNLIP
* Mus musculus (house mouse): Pnlip
* Rattus norvegicus (rat): Pnlip

Cross-references:
* GO: 0004806

References:
* Payne RM et al. Rat pancreatic lipase and two related proteins: enzymatic properties and mRNA expression during development. Am J Physiol 266:G914-21 (1994) PMID:8203536
* Lowe ME. The triglyceride lipases of the pancreas. J Lipid Res 43:2007-16 (2002) doi:10.1194/jlr.R200012-JLR200
* Whitcomb DC and Lowe ME. Human pancreatic digestive enzymes. Dig Dis Sci 52:1-17 (2007) doi:10.1007/s10620-006-9589-z
